# TPP regulon

Organism: Bacteroides fragilis NCTC 9343
Source: RegPrecise 3
Regulator type: RNA regulatory element
Size: 11 genes in 2 operons
Method: comparative genomics reconstruction; positions are relative to the first gene's start codon

Regulated operons:
Operon omp_thi-pnuT-tnr3
  Element: ATTCACTTAGTAGGG... at -96 (score 55.2)
  omp_thi (BF0565): Predicted thiamin-specific outer membrane transporter, TonB-dependent
  pnuT (BF0564): Predicted thiamin transporter PnuT
  tnr3 (BF0563): Thiamin pyrophosphokinase (EC 2.7.6.2)
Operon thiS-thiE-thiG-thiC-BF2561-thiH-thiF-thiE1
  Element: TAAAGACAAAGGGGT... at -162 (score 68.7)
  thiS (BF2557): Sulfur carrier protein ThiS
  thiE (BF2558): Thiamin-phosphate pyrophosphorylase (EC 2.5.1.3)
  thiG (BF2559): Thiazole synthase
  thiC (BF2560): Phosphomethylpyrimidine synthase
  BF2561: hypothetical protein
  thiH (BF2562): 2-iminoacetate synthase (EC 1.3.99.n2)
  thiF (BF2563): Sulfur carrier protein adenylyltransferase ThiF
  thiE1 (BF2564): Thiamin-phosphate pyrophosphorylase (EC 2.5.1.3)

Biological process: Thiamine biosynthesis
Effector: Thiamine pyrophosphate
Regulator family: RF00059
Regulog: TPP - Bacteroidaceae
